Drug group: Hydantoin type nitrofuran
KEGG drug group DG01552

Class:
  Antibacterial
  DG01553  5-Nitrofuran antibacterial

Members:
  D00439  Nitrofurantoin (JAN/USP/INN)  <US>
  D07243  Nifurtoinol (INN)
  D07998  Furazidin

Comment:
  ATC code: J01XE
